Pathway figure: Emerging Perspectives of YAP/TAZ in Human Skin Epidermal and Dermal Aging
Paper: Emerging Perspectives of YAP/TAZ in Human Skin Epidermal and Dermal Aging. Jun Young Kim, et al. Ann Dermatol. 2024 Jun;36(3). PMC11148314, F4
Automatic matches of the figure's words to Homo sapiens gene names (unchecked): ACTR2, LMNB1, CGAS

Caption: ECM: extracellular matrix, YAP: yes-associated protein, TAZ: transcriptional coactivator with PDZ-binding motif; ACTR2: actin-related protein 2, cGAS: cyclic GMP-AMP synthase, STING: stimulator of interferon genes, SASP: senescence-associated secretory phenotype
